# Visnadine (INN)
KEGG drug D08735

Properties:
- Formula: C21H24O7
- Exact mass: 388.1522
- Mol weight: 388.41
- Source: Ammi visnaga

Efficacy:
- Antispasmodic, Vasodilator

Classification:
- Anatomical Therapeutic Chemical (ATC) classification > C CARDIOVASCULAR SYSTEM > C04 PERIPHERAL VASODILATORS > C04A PERIPHERAL VASODILATORS > C04AX Other peripheral vasodilators > C04AX24 Visnadine

Comment:
- Same as: C09316
- ATC code: C04AX24

Cross-references:
- CAS: 477-32-7
- PubChem: 96025418
- ChEBI: 10001
- LigandBox: D08735
- J-GLOBAL: J67.394C
